Ortholog: MMP 1-O-methyltransferase
KEGG ortholog K24288
Symbol: meT1
EC: 2.1.1.365

[Functional classification]
  KEGG Orthology (KO) > Not Included in Pathway or Brite > Unclassified: metabolism > Enzymes with EC numbers
  Enzymes > 2. Transferases > 2.1  Transferring one-carbon groups > 2.1.1  Methyltransferases > 2.1.1.365  MMP 1-O-methyltransferase

[Cross-references]
  COG: COG4122

[References]
  Ripoll-Rozada J et al. Biosynthesis of mycobacterial methylmannose polysaccharides requires a unique 1-O-methyltransferase specific for 3-O-methylated mannosides. Proc Natl Acad Sci U S A 116:835-844 (2019) PMID:30606802
